Ortholog: aurachin B monooxygenase
KEGG ortholog K22801
Symbol: auaJ
EC: 1.14.13.-

[Reactions catalysed]
Aurachin B + NADPH + H+ + Oxygen <=> Aurachin B epoxide + NADP+ + H2O (R12052)
Aurachin B + NADH + H+ + Oxygen <=> Aurachin B epoxide + NAD+ + H2O (R12053)

[Pathways]
Biosynthesis of various antibiotics (map00998)
Metabolic pathways (map01100)
Biosynthesis of secondary metabolites (map01110)

[Modules]
Aurachin biosynthesis, anthranilate => aurachin A (M00848)

[References]
Pistorius D et al. Completing the puzzle of aurachin biosynthesis in Stigmatella aurantiaca Sg a15. Mol Biosyst 7:3308-15 (2011) doi:10.1039/c1mb05328k
